LQFM166
Homo sapiens, Comparative Toxicogenomics Database, MeSH C000628228

LQFM166 results in increased expression of protein:
- BAX, CDKN1A, CDKN1B (PMID 30057354)

Effects on cell and tissue processes:
- LQFM166 results in increased activation of cysteine-type endopeptidase activity, in K562 Cells (PMID 30057354)
- LQFM166 results in decreased cell growth, in K562 Cells (PMID 30057354)
- LQFM166 results in increased negative regulation of mitotic cell cycle, in K562 Cells (PMID 30057354)
- LQFM166 results in increased release of cytochrome c from mitochondria, in K562 Cells (PMID 30057354)
